TTC19: pathway-derived functional interactions
Reactome functional interaction network. Organism: Homo sapiens.

- TTC19 acts on [activation] CYC1, MT-CYB, UQCR10, UQCR11, UQCRB, UQCRC1, UQCRC2, UQCRFS1, UQCRH, UQCRQ.